MNXR95920: reaction in the MetaNetX namespace

Reaction: eicosanoyl-CoA + acyl carrier protein = Eicosanoyl-ACP (n-C20:0) + CoA
Not balanced or not checked.
Compounds:
- eicosanoyl-CoA (MNXM1103962; chebi:57380), C41H70N7O17P3S, charge -4, SMILES CCCCCCCCCCCCCCCCCCCC(=O)SCCNC(=O)CCNC(=O)[C@H](O)C(C)(C)COP(=O)([O-])OP(=O)([O-])OC[C@H]1O[C@@H](N2C=NC3=C2N=CN=C3N)[C@H](O)[C@@H]1OP(=O)([O-])[O-]
- acyl carrier protein (named as in the source reaction)
- Eicosanoyl-ACP (n-C20:0) (MNXM5733; biggM:arachACP)
- CoA (MNXM727276; chebi:57287), C21H32N7O16P3S, charge -4, SMILES CC(C)(COP(=O)([O-])OP(=O)([O-])OC[C@H]1O[C@@H](N2C=NC3=C2N=CN=C3N)[C@H](O)[C@@H]1OP(=O)([O-])[O-])[C@@H](O)C(=O)NCCC(=O)NCCS

The same reaction in each source database:
- BiGG ARACHTA: Coenzyme A + Eicosanoyl-ACP (n-C20:0) = Acyl carrier protein + Arachidyl coenzyme A
